Organism: Maricaulis maris (strain MCS10) (Caulobacter maris)

Sub-pathway: L-glutamate 5-semialdehyde from L-glutamate
Step 2 of 2: Gamma-glutamyl phosphate reductase, gene proA (Mmar10_2669), UniProt Q0AL88, EC 1.2.1.41
  L-glutamate 5-semialdehyde + phosphate + NADP(+) = L-glutamyl 5-phosphate + NADPH + H(+) [RHEA:19541]
  Location: Cytoplasm
  Function: Catalyzes the NADPH-dependent reduction of L-glutamate 5-phosphate into L-glutamate 5-semialdehyde and phosphate. The product spontaneously undergoes cyclization to form 1-pyrroline-5-carboxylate.
  Evidence for the pathway: by sequence model

Pathway: L-proline biosynthesis (amino-acid biosynthesis) in Maricaulis maris (strain MCS10) (Caulobacter maris).
